Pyridoxine 5'-phosphate biosynthesis in Chlorobium phaeobacteroides (strain DSM 266 / SMG 266 / 2430)

Class: Cofactor biosynthesis

Sub-pathway: pyridoxine 5'-phosphate from D-erythrose 4-phosphate
Step 5 of 5: Pyridoxine 5'-phosphate synthase, gene pdxJ (Cpha266_0667), UniProt A1BE95, EC 2.6.99.2
  3-amino-2-oxopropyl phosphate + 1-deoxy-D-xylulose 5-phosphate = pyridoxine 5'-phosphate + phosphate + 2 H2O + H(+) [RHEA:15265]
  Location: Cytoplasm
  Function: Catalyzes the complicated ring closure reaction between the two acyclic compounds 1-deoxy-D-xylulose-5-phosphate (DXP) and 3-amino-2-oxopropyl phosphate (1-amino-acetone-3-phosphate or AAP) to form pyridoxine 5'-phosphate (PNP) and inorganic phosphate.
  Evidence for the pathway: by sequence model
